Organism: Homo sapiens
Source: PhosphoSitePlus regulatory sites

Modified sites with a known effect (2):
- Y220 phosphorylation: PETEENIyQVPTSQK | function: molecular association, regulation | protein binding: CRK (induced) | PMID 15316068
- Y232 phosphorylation: SQKKEGVyDVPKSQP | function: molecular association, regulation | protein binding: CRK (induced) | PMID 15316068

Protein: DAB1 (DAB adaptor protein 1)
Protein type: Adaptor/scaffold
UniProt: O75553
